Ortholog: ribosomal protein S6 kinase alpha-5
KEGG ortholog K04445
Symbol: RPS6KA5, MSK1
EC: 2.7.11.1

Pathways
  MAPK signaling pathway (map04010)
  Adrenergic signaling in cardiomyocytes (map04261)
  TNF signaling pathway (map04668)
  Circadian entrainment (map04713)
  Neurotrophin signaling pathway (map04722)
  Shigellosis (map05131)
  Pathways in cancer (map05200)
  MicroRNAs in cancer (map05206)
  Bladder cancer (map05219)

Functional classification
  KEGG Orthology (KO) > Brite Hierarchies > Protein families: metabolism > Protein kinases
  Enzymes > 2. Transferases > 2.7  Transferring phosphorus-containing groups > 2.7.11  Protein-serine/threonine kinases > 2.7.11.1  non-specific serine/threonine protein kinase
  Protein kinases > Serine/threonine kinases: AGC group > RSK family [OT]

Genes in model organisms
  Homo sapiens (human): RPS6KA5
  Mus musculus (house mouse): Rps6ka5
  Drosophila melanogaster (fruit fly): JIL-1
  Caenorhabditis elegans (nematode): rskn-2
  Rattus norvegicus (rat): Rps6ka5
  Danio rerio (zebrafish): rps6ka5

Cross-references
  GO: 0004711

References
  Soloaga A et al. MSK2 and MSK1 mediate the mitogen- and stress-induced phosphorylation of histone H3 and HMG-14. EMBO J 22:2788-97 (2003) doi:10.1093/emboj/cdg273
